Olfr1461 (MGI:MGI:3031295)
Organism: Mus musculus
Type: Gene Ontology causal activity model

Annotated activities:
- Or5b107 acts causally upstream of or within G protein-coupled receptor signaling pathway [sequence alignment: PMID 14611657]
- Or5b107 acts causally upstream of or within sensory perception of smell [sequence alignment: PMID 14611657]
- Or5b107 has olfactory receptor activity [sequence alignment: PMID 14611657]
Other statements:
- Or5b107 (located in membrane) [sequence alignment: PMID 14611657]